MNXR103383: Pyrimidine oxygenase

Reaction: NADH (MNXM10) + uracil (MNXM1368456) + H(+) (MNXM1) + O2 (MNXM735438) = (Z)-3-ureidoacrylate peracid (MNXM2304) + NAD(+) (MNXM8)
Mass and charge balanced.

The same reaction in each source database:
- BiGG PYROX (Pyrimidine oxygenase): Nicotinamide adenine dinucleotide + Ureidoacrylate peracid = H+ + Nicotinamide adenine dinucleotide - reduced + O2 O2 + Uracil
